MNXR175152: xenobiotic-transporting ATPase

Reaction: H(+) [side 1] + ADP [side 1] + kanamycin A [side 2] + phosphate [side 1] = ATP [side 1] + kanamycin A [side 1] + H2O [side 1]
Mass and charge balanced. Transport between compartments.
Compounds:
- H(+) (MNXM1; mnx:PROTON), H, charge 1, SMILES [H+]
- ADP (MNXM40333; chebi:456216), C10H12N5O10P2, charge -3, SMILES NC1=NC=NC2=C1N=CN2[C@@H]1O[C@H](COP(=O)([O-])OP(=O)([O-])[O-])[C@@H](O)[C@H]1O
- kanamycin A (MNXM5195; chebi:58214), C18H40N4O11, charge 4, SMILES [NH3+]C[C@H]1O[C@H](O[C@H]2[C@H](O)[C@@H](O[C@H]3O[C@H](CO)[C@@H](O)[C@H]([NH3+])[C@H]3O)[C@H]([NH3+])C[C@@H]2[NH3+])[C@H](O)[C@@H](O)[C@@H]1O
- phosphate (MNXM9; chebi:43474), HO4P, charge -2, SMILES [H]OP(=O)([O-])[O-]
- ATP (MNXM3; chebi:30616), C10H12N5O13P3, charge -4, SMILES NC1=NC=NC2=C1N=CN2[C@@H]1O[C@H](COP(=O)([O-])OP(=O)([O-])OP(=O)([O-])[O-])[C@@H](O)[C@H]1O
- H2O (WATER; mnx:WATER), H2O, charge 0, SMILES [H]O[H]
EC numbers: 3.6.3.44 (Transferred entry: 7.6.2.2)

The same reaction in each source database:
- ModelSEED rxn18850 (xenobiotic-transporting ATPase; 3.6.3.44-RXN.ce.metaexp.CPD-4821_CPD-4821; ATP phosphohydrolase (steroid-exporting); ATP phosphohydrolase (xenobiotic-exporting); MDR protein; P-glycoprotein; PDR protein; multidrug-resistance protein; pleiotropic-drug-resistance protein; steroid-transporting ATPase): H2O [inside] + ATP [inside] + Kanamycin A [inside] = ADP [inside] + Phosphate [inside] + H+ [inside] + Kanamycin A [outside]
